Pathway figure: Aberrant calcium signalling downstream of mutations in TP53 and the PI3K/AKT pathway genes promotes disease progression and therapy resistance in triple negative breast cancer
Paper: Aberrant calcium signalling downstream of mutations in TP53 and the PI3K/AKT pathway genes promotes disease progression and therapy resistance in triple negative breast cancer. Alex J. Eustace, et al. Cancer Drug Resist. 2022;5(3):560-576. PMC9511797, F2
Text mining of the figure suggests these Homo sapiens genes: TP53, PTEN, PDK1
Text mining of the figure suggests these Mus musculus genes: ras, Pten, Pdk1

Caption: The role of TP53 in the PI3K/AKT signalling pathway. RTKs are activated by hormones and growth factors, leading to the recruitment and phosphorylation of PI3K. PDK1 is then recruited to AKT at the PH domain. Cell cycle, survival, migration and apoptosis regulation occur as a result of AKT signalling pathway activation. AKT is also activated by mTORC2 and mTORC1 is activated by phosphorylated AKT, promoting protein translation and cell growth. Hdm2 regulates P53 in normal healthy cells, resulting in low levels. P53 regulates PTEN, inhibiting PI3K phosphorylation and AKT activation. AKT may enhance the function of Hdm2 and PTEN may prevent P53 degradation via AKT pathway inhibition. P53 binds to PI3K to inhibit PIK3CA and mutations in TP53 may result in PIK3CA hyperactivation and subsequent PI3K signalling pathway activation. AKT: Protein kinase B; PTEN: phosphatase and tensin homolog.
